Pathway: urea degradation
Organism: Granulibacter bethesdensis (strain ATCC BAA-1260 / CGDNIH1)

Class: Nitrogen metabolism

Sub-pathway: CO(2) and NH(3) from urea (urease route)
Step 1 of 1: Urease subunit gamma, gene ureA (GbCGDNIH1_2162), UniProt Q0BQ42, EC 3.5.1.5
  urea + 2 H2O + H(+) = hydrogencarbonate + 2 NH4(+) [RHEA:20557]
  Location: Cytoplasm
  Evidence for the pathway: by sequence model
Step 1 of 1: Urease subunit beta, gene ureB (GbCGDNIH1_2163), UniProt Q0BQ41, EC 3.5.1.5
  urea + 2 H2O + H(+) = hydrogencarbonate + 2 NH4(+) [RHEA:20557]
  Location: Cytoplasm
  Evidence for the pathway: by sequence model
